Pathway figure: cAMP intracellular signaling pathways in target cells of Treg suppression
Paper: Regulatory T-Cell-Mediated Suppression of Conventional T-Cells and Dendritic Cells by Different cAMP Intracellular Pathways. Cesar M. Rueda, et al. Front Immunol. 2016;7:216. PMC4889573, Figure 2
Text mining of the figure suggests these Homo sapiens genes: CD86, CD80, CD83, NFATC1

Caption: cAMP intracellular signaling pathways in target cells of Treg suppression. Activation of AC induced by adenosine interaction with its receptor (A2A) and/or influx of cAMP through gap junctions (GJ) increases cAMP concentration in Treg target cells. (A) cAMP-mediated suppression by Treg decreases effector responses (cytokine production and proliferation) in Tcon by PKA and EPAC. PKA activation in Tcon results in the translocation of ICER/CREM into the nucleus inhibiting NFATc1-driven transcription. Downstream signaling in the EPAC pathway includes the activation of the small GTPase RAP-1, promoting the exchange of GDP for GTP. (B) In DCs, the suppression of costimulatory molecules expression, actin polymerization, and DC–Tcon interaction downstream of cAMP seems to be due to EPAC activation. Intermediate and final molecules downstream of PKA and RAP-1, respectively, are still unknown.
